Drug: Resmethrin
KEGG drug D08475
Also called: Durekyl (TN); Ectokyl (TN)

Properties
  Formula: C22H26O3
  Exact mass: 338.1882
  Mol weight: 338.44

Efficacy
  Insecticide

Comment
  Pyrethroid (pyrethrin derivative)
  Same as: C10991

Cross-references
  CAS: 10453-86-8
  PubChem: 96025161
  ChEBI: 8811
  LigandBox: D08475
  NIKKAJI: J3.119D
